Regulon: rok regulon
Organism: Bacillus subtilis 168
Source: SubtiWiki
chromosomal loop anchor
Regulator gene: repressor of comK
Function: control of genome organization, silencing of horizontally acquired genes
Locus: BSU_14240
References: PMID 15743949, 21097620

Repressed targets (34):
- htpX (BSU_13490), membrane protease
- comK (BSU_10420), competence transcription factor (CTF)
- spo0E (BSU_13640), Spo0A-P phosphatase
Operon sdpA-sdpB-sdpC
  - sdpA (BSU_33750), unknown
  - sdpB (BSU_33760), unknown
  - sdpC (BSU_33770), toxin, kills non-sporulating cells
Operon sboA-sboX-albA-albB-albC-albD-albE-albF-albG
  - sboA (BSU_37350), subtilosin A
  - sboX (BSU_37360), bacteriocin-like product
  - albA (BSU_37370), radical S-adenosylmethionine enzyme
  - albB (BSU_37380), unknown
  - albC (BSU_37390), ABC transporter (ATP-binding protein)
  - albD (BSU_37400), ABC transporter (membrane protein)
  - albE (BSU_37410), processing protease
  - albF (BSU_37420), unknown
  - albG (BSU_37430), unknown
- rok (BSU_14240), chromosomal loop anchor
Operon yybN-yybM-yybL-yybK-yybJ
  - yybN (BSU_40580), unknown
  - yybM (BSU_40590), unknown
  - yybL (BSU_40600), ABC transporter (permease)
  - yybK (BSU_40610), ABC transporter (membrane protein)
  - yybJ (BSU_40620), ABC transporter (ATP-binding protein)
Operon sunA-sunT-bdbA-sunS-bdbB
  - sunA (BSU_21480), sublancin 168 antimicrobial precursor peptide
  - sunT (BSU_21470), sublancin 168 lantibiotic ABC transporter
  - bdbA (BSU_21460), thiol-disulfide oxidoreductase
  - sunS (BSU_21450), sublancin S-glycosyltransferase
  - bdbB (BSU_21440), thiol-disulfide oxidoreductase
Operon epeX-epeE-epeP-epeA-epeB
  - epeX (BSU_40180), secreted antimicrobial peptide
  - epeE (BSU_40170), radical SAM epimerase
  - epeP (BSU_40160), membrane protease
  - epeA (BSU_40150), ABC transporter, ATP-binding protein
  - epeB (BSU_40140), ABC transporter, permease
Operon yxaJ-yxaL
  - yxaJ (BSU_39950), unknown
  - yxaL (BSU_39940), unknown
- yjcN (BSU_11920), unknown
